Ank: innate immunity interactions
Curated in InnateDB. Organism: Mus musculus.

Ank interacts with Tal1 (physical association; Ank dna). chromatin immunoprecipitation assay, hematopoietic progenitor cell, hematopoietic cell line, PMID 19346495